Pathway: thiamine diphosphate biosynthesis
Organism: Aquifex aeolicus (strain VF5)

Class: Cofactor biosynthesis

Member: Phosphomethylpyrimidine synthase, gene thiC (aq_1204), UniProt O67259, EC 4.1.99.17
  5-amino-1-(5-phospho-beta-D-ribosyl)imidazole + S-adenosyl-L-methionine = 4-amino-2-methyl-5-(phosphooxymethyl)pyrimidine + CO + 5'-deoxyadenosine + formate + L-methionine + 3 H(+) [RHEA:24840]
  Cofactors: [4Fe-4S] cluster
  Function: Catalyzes the synthesis of the hydroxymethylpyrimidine phosphate (HMP-P) moiety of thiamine from aminoimidazole ribotide (AIR) in a radical S-adenosyl-L-methionine (SAM)-dependent reaction.
  Evidence for the pathway: by sequence model
Member: Thiazole synthase, gene thiG (aq_2178), UniProt O67926, EC 2.8.1.10
  [ThiS sulfur-carrier protein]-C-terminal-Gly-aminoethanethioate + 2-iminoacetate + 1-deoxy-D-xylulose 5-phosphate = [ThiS sulfur-carrier protein]-C-terminal Gly-Gly + 2-[(2R,5Z)-2-carboxy-4-methylthiazol-5(2H)-ylidene]ethyl phosphate + 2 H2O + H(+) [RHEA:26297]
  Location: Cytoplasm
  Function: Catalyzes the rearrangement of 1-deoxy-D-xylulose 5-phosphate (DXP) to produce the thiazole phosphate moiety of thiamine. Sulfur is provided by the thiocarboxylate moiety of the carrier protein ThiS. In vitro, sulfur can be provided by H(2)S.
  Evidence for the pathway: by sequence model

Sub-pathway: 4-amino-2-methyl-5-diphosphomethylpyrimidine from 5-amino-1-(5-phospho-D-ribosyl)imidazole
Step 2 of 3: Hydroxymethylpyrimidine/phosphomethylpyrimidine kinase, gene thiD (aq_1960), UniProt O67772, EC 2.7.1.49, 2.7.4.7
  4-amino-5-hydroxymethyl-2-methylpyrimidine + ATP = 4-amino-2-methyl-5-(phosphooxymethyl)pyrimidine + ADP + H(+) [RHEA:23096]
  4-amino-2-methyl-5-(phosphooxymethyl)pyrimidine + ATP = 4-amino-2-methyl-5-(diphosphooxymethyl)pyrimidine + ADP [RHEA:19893]
Step 3 of 3: Hydroxymethylpyrimidine/phosphomethylpyrimidine kinase, gene thiD (aq_1960), UniProt O67772, EC 2.7.1.49, 2.7.4.7
  4-amino-5-hydroxymethyl-2-methylpyrimidine + ATP = 4-amino-2-methyl-5-(phosphooxymethyl)pyrimidine + ADP + H(+) [RHEA:23096]
  4-amino-2-methyl-5-(phosphooxymethyl)pyrimidine + ATP = 4-amino-2-methyl-5-(diphosphooxymethyl)pyrimidine + ADP [RHEA:19893]

Sub-pathway: thiamine phosphate from 4-amino-2-methyl-5-diphosphomethylpyrimidine and 4-methyl-5-(2-phosphoethyl)-thiazole
Step 1 of 1: Thiamine-phosphate synthase 1, gene thiE1 (aq_558), UniProt O66833, EC 2.5.1.3
  2-[(2R,5Z)-2-carboxy-4-methylthiazol-5(2H)-ylidene]ethyl phosphate + 4-amino-2-methyl-5-(diphosphooxymethyl)pyrimidine + 2 H(+) = thiamine phosphate + CO2 + diphosphate [RHEA:47844]
  2-(2-carboxy-4-methylthiazol-5-yl)ethyl phosphate + 4-amino-2-methyl-5-(diphosphooxymethyl)pyrimidine + 2 H(+) = thiamine phosphate + CO2 + diphosphate [RHEA:47848]
  4-methyl-5-(2-phosphooxyethyl)-thiazole + 4-amino-2-methyl-5-(diphosphooxymethyl)pyrimidine + H(+) = thiamine phosphate + diphosphate [RHEA:22328]
  Cofactors: Mg(2+)
  Function: Condenses 4-methyl-5-(beta-hydroxyethyl)thiazole monophosphate (THZ-P) and 2-methyl-4-amino-5-hydroxymethyl pyrimidine pyrophosphate (HMP-PP) to form thiamine monophosphate (TMP).
  Evidence for the pathway: by sequence model
Step 1 of 1: Putative thiamine-phosphate synthase 2, gene thiE2 (aq_1366), UniProt O67378, EC 2.5.1.3
  2-[(2R,5Z)-2-carboxy-4-methylthiazol-5(2H)-ylidene]ethyl phosphate + 4-amino-2-methyl-5-(diphosphooxymethyl)pyrimidine + 2 H(+) = thiamine phosphate + CO2 + diphosphate [RHEA:47844]
  2-(2-carboxy-4-methylthiazol-5-yl)ethyl phosphate + 4-amino-2-methyl-5-(diphosphooxymethyl)pyrimidine + 2 H(+) = thiamine phosphate + CO2 + diphosphate [RHEA:47848]
  4-methyl-5-(2-phosphooxyethyl)-thiazole + 4-amino-2-methyl-5-(diphosphooxymethyl)pyrimidine + H(+) = thiamine phosphate + diphosphate [RHEA:22328]
  Cofactors: Mg(2+)

Sub-pathway: thiamine diphosphate from thiamine phosphate
Step 1 of 1: Thiamine-monophosphate kinase, gene thiL (aq_2119), UniProt O67883, EC 2.7.4.16
  thiamine phosphate + ATP = thiamine diphosphate + ADP [RHEA:15913]
  Function: Catalyzes the ATP-dependent phosphorylation of thiamine-monophosphate (TMP) to form thiamine-pyrophosphate (TPP), the active form of vitamin B1.
  Evidence for the pathway: by sequence model
